MNXR166977: botryococcene synthase

Reaction: diphosphate (MNXM11) + NADP(+) (MNXM5) + C30 botryococcene (MNXM730979) = H(+) (MNXM1) + presqualene diphosphate (MNXM738581) + NADPH (MNXM738702)
Mass and charge balanced.
EC numbers: 1.3.1.97 (botryococcene synthase)

The same reaction in each source database:
- Rhea 34571: C30 botryococcene + diphosphate + NADP(+) = presqualene diphosphate + NADPH + H(+)
